FAM222B (Homo sapiens): relations recorded in Comparative Toxicogenomics Database

FAM222B is affected by Delta(9)-tetrahydrocannabinol [PMID 29691375]; Resveratrol [PMID 19167446, 23557933]; Vitamin E [PMID 19244175]; benzo[a]pyrene [PMID 27901495]; cadmium atom [PMID 35301059]; copper(II) sulfate [PMID 19549813]; coumestrol [PMID 19167446]; cyclosporin A [PMID 25562108]; dicrotophos [PMID 28302478]; doxorubicin [PMID 29803840]; formaldehyde [PMID 20655997]; hydrogen peroxide [PMID 18951874]; leflunomide [PMID 28988120]; menadione [PMID 20044591]; paracetamol [PMID 22230336]; perfluorononanoic acid [PMID 25812627]; perfluorooctanoic acid [PMID 25812627]; theophylline [PMID 18951874]; tunicamycin [PMID 29453283]; urethane [PMID 28818685]; vorinostat [PMID 27188386]; zoledronic acid [PMID 20977926].